Porphyromonas gingivalis W50 O antigen (cpd46183) in ModelSEED biochemistry

formula C127H209O64P2R, charge -2; SMILES *O[C@H]1[C@@H](O)[C@@H](CO)O[C@H](OC[C@H]2O[C@H](O[C@@H]3[C@@H](O)[C@@H](O)[C@H](O[C@H]4[C@@H](O)[C@@H](CO)O[C@@H](O[C@H]5[C@@H](O)[C@@H](CO)O[C@H](OC[C@H]6O[C@H](O[C@@H]7[C@@H](O)[C@@H](O)[C@H](O[C@H]8[C@@H](O)[C@@H](CO)O[C@@H](O[C@H]9[C@@H](O)[C@@H](CO)O[C@H](OC[C@H]%10O[C@H](O[C@@H]%11[C@@H](O)[C@@H](O)[C@H](O[C@H]%12[C@@H](O)[C@@H](CO)O[C@H](OP(=O)([O-])OP(=O)([O-])OC/C=C(/C)CC/C=C(/C)CC/C=C(/C)CC/C=C(/C)CC/C=C(/C)CC/C=C(/C)CC/C=C(/C)CC/C=C(/C)CC/C=C(\C)CC/C=C(\C)CCC=C(C)C)[C@@H]%12O)O[C@H]%11C)[C@H](O)[C@@H](O)[C@@H]%10O)[C@@H]9O)[C@@H]8O)O[C@H]7C)[C@H](O)[C@@H](O)[C@@H]6O)[C@@H]5O)[C@@H]4O)O[C@H]3C)[C@H](O)[C@@H](O)[C@@H]2O)[C@@H]1O

Synonyms: beta(1->3)[alpha-D-Gal-(1->6)-alpha-D-Glu-(1->4)-alpha-L-Rha-(1->3)-beta-D-Gal]n-PP-Und; beta(1->3)[alpha-D-galactopyranosyl-(1->6)-alpha-D-glucopyranosyl-(1->4)-alpha-L-rhamnopyranosyl-(1->3)-beta-D-galactopyranosyl]n-diphosphoundecaprenol

MetaCyc CPD-24130

Formed in:
- 2 alpha-D-Gal-(1->6)-alpha-D-Glu-(1->4)-alpha-L-Rha-(1->3)-alpha-D-Gal-PP-Und <=> H+ + Bactoprenyl diphosphate + Porphyromonas gingivalis W50 O antigen (rxn58797)
Consumed in:
- Porphyromonas gingivalis W50 O antigen + P. gingivalis capped core I-lipid A (penta-acylated) <=> H+ + Bactoprenyl diphosphate + P. gingivalis O-LPS (rxn57010)